EIF4G1 (eukaryotic translation initiation factor 4 gamma, 1)
Signalling relations curated in SPIKE. Organism: Homo sapiens.

Member of: eIF4F (complex)
Upstream: CASP3 inhibits (-) EIF4G1 by proteolytic processing [Henis-Korenblit 2000, PMID 10611228] [Marissen 1998, PMID 9819442]
Upstream: MYC activates (+) EIF4G1 by transcription regulation [Lin 2008, PMID 18593934]
Downstream: EIF4G1 activates (+) protein translation [Marissen 1998, PMID 9819442] [Henis-Korenblit 2000, PMID 10611228]
Interacts with: LOC440264 [PMID 16556936]; EIF3J (IP) [PMID 16932749]; EIF4E (Y2H) [PMID 7651417, 15153109, 17145710]; GABARAPL2 (Y2H) [PMID 17145710, 17353931]; NCBP2 (Y2H) [PMID 17145710]; NELFCD (IP) [PMID 17353931]; EPB41 (Y2H) [PMID 17145710, 17353931]; YWHAZ [PMID 15161933]; TRAF6 (Y2H) [PMID 17145710, 17353931]; NFKB2 [PMID 14743216]; MKNK1 (Y2H) [PMID 9878069, 17145710]; ANXA5 (IP) [PMID 16169070]; UBXN2B [PMID 16556936]; PAK2 (Y2H) [PMID 17145710, 17353931]; ARF6 (Y2H) [PMID 17145710]; UPF3B (Y2H) [PMID 17145710]; EIF4A3 (Y2H) [PMID 17145710]; EIF4A2 (Y2H) [PMID 11408474, 17145710, 17353931]; ZC3H7B (IP) [PMID 15047801]; PDCD4 [PMID 12054647]; PABPC1 (Y2H) [PMID 9857202, 12086624, 17145710]; IKBKE (Y2H) [PMID 17145710, 17353931]; SNRNP40 (IP) [PMID 9774689]; NUP43 [PMID 16556936]; ZFYVE9 (Y2H) [PMID 15231748]
Interacts with: EIF4A1 (Y2H) [PMID 16932749, 17145710, 17353931]; PRKAB1 (Y2H) [PMID 17145710, 17353931]; EFTUD2 [PMID 9774689]; HSPB1 [PMID 10859165]; PSMC5 [PMID 16556936]; G3BP1 [PMID 18005740]; MAGEA6 (Y2H) [PMID 17145710, 17353931]; MCC (Y2H) [PMID 17145710]